vitexin and derivatives biosynthesis

Organisms with evidence: Avena sativa, Silene latifolia
Source: MetaCyc

Steps:
1. UDP-α-D-glucose + apigenin => vitexin + UDP + H+ (EC 2.4.1.-; RXN-9704)
   no enzyme is linked to this step in the database
2. UDP-β-L-rhamnose + vitexin => vitexin 2''-O-β-L-rhamnoside + UDP + H+ (EC 2.4.1.-; RXN-9705)
   no enzyme is linked to this step in the database
3. S-adenosyl-L-methionine + vitexin 2''-O-β-L-rhamnoside => S-adenosyl-L-homocysteine + 7-O-methylvitexin 2''-O-β-L-rhamnoside (EC 2.1.1.153; RXN-4981)
   enzyme: vitexin 2''-O-rhamnoside 7-O-methyltransferase, gene not recorded
4. UDP-α-D-glucose + vitexin => H+ + vitexin 2''-O-β-D-glucoside + UDP (EC 2.4.1.105; VITEXIN-BETA-GLUCOSYLTRANSFERASE-RXN)
   enzyme: vitexin β-glucosyltransferase, gene not recorded; activated by Mg2+, Co2+, Ca2+, Mn2+
   follows step 1

Identifier: PWY-6015
Synonyms: vitexin and vitexin glycosides biosynthesis
Pathway class: Flavone Biosynthesis
Linked pathways: apigenin -> luteolin biosynthesis
Expected taxonomic range: Viridiplantae
References: PMID 11130659, 655395, 12224601, 18645020, 16137727

Summary:
Flavonoids are highly diverse class of plant secondary metabolites (with about 9000 compounds have been identified so far [PMID 16137727]) synthesized by the phenylpropanoid pathway. They exhibit a wide range of biological functions in higher plants such as UV protection, flower coloration, and antimicrobial activity [PMID 11130659]. They also exhibit antioxidant and anticancer properties [PMID 12224601] [PMID 18645020].

Flavones

Flavones are a class of flavonoid synthesized from flavanones as the direct biosynthetical precursor. Flavone formation in various tissues of a wide range of higher and lower plant species is catalyzed by the flavone synthase belong to the plant cytochrome P450 superfamily [PMID 18645020]. The flavones can be classified into several subgroups based on (i) hydroxylation, (ii) O-methylation, (iii) C-methylation, (iv) isoprenylation, or (v) methylenedioxy substitutions. Vitexin and its derivatives are 8-O-glycosilated flavones naturally occur in wide range of plants.
